Prodigiosin biosynthesis: steps and enzymes across species

Class: Antibiotic biosynthesis. Curated in 3 organisms.

Members:
- Prodigiosin synthesizing transferase PigC (EC 6.4.-.-), 2 proteins
- Thiamine diphosphate dependent-3-acetyloctanal synthase PigD (EC 2.2.1.12), 2 proteins: (2E)-octenal + pyruvate + H(+) = (S)-3-acetyloctanal + CO2
- Aminotransferase PigE (EC 2.6.1.-), 2 proteins
- L-prolyl-[peptidyl-carrier protein] dehydrogenase (EC 1.3.8.14), 1 protein: L-prolyl-[peptidyl-carrier protein] + 2 oxidized [electron-transfer flavoprotein] + H(+) = (1H-pyrrole-2-carbonyl)-[peptidyl-carrier protein] + 2 reduced [electron-transfer flavoprotein]
- Oxidoreductase PigB (EC 1.-.-.-), 1 protein
- S-adenosyl-L-methionine-dependent methyl transferase PigF (EC 2.1.1.-), 1 protein
- Probable acyl carrier protein PigG, 1 protein
- 4-hydroxy-2,2'-bipyrrole-5-methanol synthase PigH (EC 2.3.2.-), 1 protein
- L-proline--[L-prolyl-carrier protein] ligase (EC 6.2.1.53), 1 protein: holo-[peptidyl-carrier protein] + L-proline + ATP = L-prolyl-[peptidyl-carrier protein] + AMP + diphosphate
- Beta-ketoacyl synthase PigJ (EC 2.3.1.-), 1 protein
- Probable NAD(P)H nitroreductase PigM (EC 1.-.-.-), 1 protein
- FAD assembly factor SdhE, 1 protein
- Inner membrane protein YgfX, 1 protein
